Causal activity model. Organism: Homo sapiens.

1. ubiquitin protein ligase activity, enabled by UBE4B [direct assay: PMID 36440598]
   input: KLHL22 [PMID 36440598]
   occurs in: cytoplasm [GO_REF:0000024]
   part of: ubiquitin-dependent protein catabolic process [PMID 36440598]
   directly negatively regulates (-) step 2 (KLHL22 ubiquitin-like ligase-substrate adaptor activity) [direct assay: PMID 36440598]
2. ubiquitin-like ligase-substrate adaptor activity, enabled by KLHL22 [direct assay: PMID 29769719]
   input: DEPDC5 [PMID 29769719]
   occurs in: lysosome [PMID 29769719]
   part of: proteasome-mediated ubiquitin-dependent protein catabolic process (part of positive regulation of TORC1 signaling (part of cellular response to amino acid stimulus)) [PMID 29769719]
   provides input for step 3 (RBX1 ubiquitin protein ligase binding) [direct assay: PMID 29769719]
3. ubiquitin protein ligase binding, enabled by RBX1 [direct assay: PMID 29769719]
   input: DEPDC5 [PMID 29769719]
   part of: proteasome-mediated ubiquitin-dependent protein catabolic process (part of positive regulation of TORC1 signaling (part of cellular response to amino acid stimulus)) [PMID 29769719]
   directly negatively regulates (-) step 4 (DEPDC5 small GTPase binding) [direct assay: PMID 29769719]
4. small GTPase binding, enabled by DEPDC5 [direct assay: PMID 35338845]
   input: RRAGA [PMID 35338845]; RRAGC [PMID 35338845]
   occurs in: lysosomal membrane [PMID 28199306]
   part of: negative regulation of TORC1 signaling (part of cellular response to amino acid starvation) [PMID 35338845]
   directly negatively regulates (-) step 5 (RRAGC GDP binding) [direct assay: PMID 35338845]
5. GDP binding, enabled by RRAGC [direct assay: PMID 31601708, PMID 31601764]
   occurs in: lysosomal membrane [PMID 31601708]
   part of: positive regulation of TORC1 signaling (part of cellular response to nutrient levels) [PMID 31601708]

Gene products: DEPDC5, KLHL22, RBX1, RRAGA, RRAGC, UBE4B

Model: Fine-tuning of mTOR signaling by the UBE4B-KLHL22 E3 ubiquitin ligase (Human)